Organism: Homo sapiens
Source: CORUM
Cell line: human leukemia cells
Purification: electrophoretic mobility shift assay
Reference: PMID 12517784

Subunits (5):
- GAPDH (glyceraldehyde-3-phosphate dehydrogenase): Glyceraldehyde-3-phosphate dehydrogenase
- HMGB1 (high mobility group box 1): High mobility group protein B1
- HMGB2 (high mobility group box 2): High mobility group protein B2
- HSPA8 (heat shock protein family A (Hsp70) member 8): Heat shock cognate 71 kDa protein
- PDIA3 (protein disulfide isomerase family A member 3): Protein disulfide-isomerase A3

Complex: GAPDH-HMGB-HSPA8-PDIA3 complex
The protein/DNA complex was isolated from human leukemia cells deficient in components of the mismatch repair system (Nalm6). This complex detects changes in DNA structure caused by incorporation of nonnatural nucleosides and is a determinant of cell sensitivity to such DNA modifying chemotherapy. The authors show that murine fibroblasts deficient in one component of the complex, Hmgb1, are 10-fold more resistant to thiopurine treatment than their wild-type counterparts.
Functions: DNA binding; nucleus; DNA repair; DNA damage response
